Pathway: cholesterol metabolism
Organism: Callithrix jacchus (White-tufted-ear marmoset) (Simia Jacchus)

Class: Steroid metabolism

Member: Cytochrome P450 1A2, gene CYP1A2, UniProt O77810, EC 1.14.14.1, 4.2.1.152
  an organic molecule + reduced [NADPH--hemoprotein reductase] + O2 => an alcohol + oxidized [NADPH--hemoprotein reductase] + H2O + H(+) [RHEA:17149]
  17beta-estradiol + reduced [NADPH--hemoprotein reductase] + O2 => 2-hydroxy-17beta-estradiol + oxidized [NADPH--hemoprotein reductase] + H2O + H(+) [RHEA:47212]
  17beta-estradiol + reduced [NADPH--hemoprotein reductase] + O2 => 4-hydroxy-17beta-estradiol + oxidized [NADPH--hemoprotein reductase] + H2O + H(+) [RHEA:47280]
  estrone + reduced [NADPH--hemoprotein reductase] + O2 => 2-hydroxyestrone + oxidized [NADPH--hemoprotein reductase] + H2O + H(+) [RHEA:47208]
  estrone + reduced [NADPH--hemoprotein reductase] + O2 => 4-hydroxyestrone + oxidized [NADPH--hemoprotein reductase] + H2O + H(+) [RHEA:47292]
  cholesterol + reduced [NADPH--hemoprotein reductase] + O2 => 25-hydroxycholesterol + oxidized [NADPH--hemoprotein reductase] + H2O + H(+) [RHEA:50256]
  all-trans-retinol + reduced [NADPH--hemoprotein reductase] + O2 => all-trans-retinal + oxidized [NADPH--hemoprotein reductase] + 2 H2O + H(+) [RHEA:42092]
  all-trans-retinal + reduced [NADPH--hemoprotein reductase] + O2 => all-trans-retinoate + oxidized [NADPH--hemoprotein reductase] + H2O + 2 H(+) [RHEA:42088]
  (5Z,8Z,11Z,14Z)-eicosatetraenoate + reduced [NADPH--hemoprotein reductase] + O2 => (14R,15S)-epoxy-(5Z,8Z,11Z)-eicosatrienoate + oxidized [NADPH--hemoprotein reductase] + H2O + H(+) [RHEA:49860]
  (5Z,8Z,11Z,14Z)-eicosatetraenoate + reduced [NADPH--hemoprotein reductase] + O2 => (14S,15R)-epoxy-(5Z,8Z,11Z)-eicosatrienoate + oxidized [NADPH--hemoprotein reductase] + H2O + H(+) [RHEA:49856]
  (5Z,8Z,11Z,14Z,17Z)-eicosapentaenoate + reduced [NADPH--hemoprotein reductase] + O2 => (17R,18S)-epoxy-(5Z,8Z,11Z,14Z)-eicosatetraenoate + oxidized [NADPH--hemoprotein reductase] + H2O + H(+) [RHEA:39779]
  (4Z,7Z,10Z,13Z,16Z,19Z)-docosahexaenoate + reduced [NADPH--hemoprotein reductase] + O2 => (19R,20S)-epoxy-(4Z,7Z,10Z,13Z,16Z)-docosapentaenoate + oxidized [NADPH--hemoprotein reductase] + H2O + H(+) [RHEA:52120]
  (5S)-hydroperoxy-(6E,8Z,11Z,14Z)-eicosatetraenoate => 5-oxo-(6E,8Z,11Z,14Z)-eicosatetraenoate + H2O [RHEA:48632]
  (12S)-hydroperoxy-(5Z,8Z,10E,14Z)-eicosatetraenoate => 12-oxo-(5Z,8Z,10E,14Z)-eicosatetraenoate + H2O [RHEA:37947]
  (15S)-hydroperoxy-(5Z,8Z,11Z,13E)-eicosatetraenoate => 15-oxo-(5Z,8Z,11Z,13E)-eicosatetraenoate + H2O [RHEA:48636]
  (13S)-hydroperoxy-(9Z,11E)-octadecadienoate => 13-oxo-(9Z,11E)-octadecadienoate + H2O [RHEA:48716]
  (5Z,8Z,11Z,14Z)-eicosatetraenoate + reduced [NADPH--hemoprotein reductase] + O2 => 13-hydroxy-(5Z,8Z,11Z,14Z)-eicosatetraenoate + oxidized [NADPH--hemoprotein reductase] + H2O + H(+) [RHEA:52292]
  (5Z,8Z,11Z,14Z)-eicosatetraenoate + reduced [NADPH--hemoprotein reductase] + O2 => 19-hydroxy-(5Z,8Z,11Z,14Z)-eicosatetraenoate + oxidized [NADPH--hemoprotein reductase] + H2O + H(+) [RHEA:39759]
  (9Z,12Z)-octadecadienoate + reduced [NADPH--hemoprotein reductase] + O2 => 11-hydroxy-(9Z,12Z)-octadecadienoate + oxidized [NADPH--hemoprotein reductase] + H2O + H(+) [RHEA:52284]
  Cofactors: heme
  Location: Endoplasmic reticulum membrane; Peripheral membrane protein. Microsome membrane; Peripheral membrane protein
  Evidence for the pathway: by similarity
